Equation: (E)-cinnamyl alcohol + NADP(+) = (E)-cinnamaldehyde + NADPH + H(+)
Left side:
- (E)-cinnamyl alcohol: CHEBI:33227; formula C9H10O, charge 0; SMILES OC/C=C/c1ccccc1
- NADP(+) [NADP(3−)]: CHEBI:58349; formula C21H25N7O17P3, charge -3; SMILES NC(=O)c1ccc[n+]([C@@H]2O[C@H](COP(=O)([O-])OP(=O)([O-])OC[C@H]3O[C@@H](n4cnc5c(N)ncnc54)[C@H](OP(=O)([O-])[O-])[C@@H]3O)[C@@H](O)[C@H]2O)c1
Right side:
- (E)-cinnamaldehyde: CHEBI:16731; formula C9H8O, charge 0; SMILES O=C/C=C/c1ccccc1
- NADPH [NADPH(4−)]: CHEBI:57783; formula C21H26N7O17P3, charge -4; SMILES NC(=O)C1=CN([C@@H]2O[C@H](COP(=O)([O-])OP(=O)([O-])OC[C@H]3O[C@@H](n4cnc5c(N)ncnc54)[C@H](OP(=O)([O-])[O-])[C@@H]3O)[C@@H](O)[C@H]2O)C=CC1
- H(+) [hydron]: CHEBI:15378; formula H, charge 1; SMILES [H+]
Reaction SMILES (left to right): OC/C=C/C1=CC=CC=C1.NC(=O)C1=CC=C[N+]([C@@H]2O[C@H](COP(=O)([O-])OP(=O)([O-])OC[C@H]3O[C@@H](N4C=NC5=C4N=CN=C5N)[C@H](OP(=O)([O-])[O-])[C@@H]3O)[C@@H](O)[C@H]2O)=C1>>O=C/C=C/C1=CC=CC=C1.NC(=O)C1=CN([C@@H]2O[C@H](COP(=O)([O-])OP(=O)([O-])OC[C@H]3O[C@@H](N4C=NC5=C4N=CN=C5N)[C@H](OP(=O)([O-])[O-])[C@@H]3O)[C@@H](O)[C@H]2O)C=CC1.[H+]
Status: approved, chemically balanced.
Specific form of: a primary alcohol + NADP(+) = an aldehyde + NADPH + H(+) (RHEA:15937)

Enzymes curated in Swiss-Prot (46 proteins, 22 organisms):
- Arabidopsis thaliana (Mouse-ear cress): CAD5 (O49482; physiological direction right-to-left; experimental; PMID:14745009); CAD6 (O65621; physiological direction right-to-left; by similarity); CAD9 (P42734; physiological direction right-to-left; curator inference; PMID:16832689); CAD4 (P48523; physiological direction right-to-left; experimental; PMID:14745009); CAD7 (Q02971; physiological direction right-to-left; experimental; PMID:14745009); CAD8 (Q02972; physiological direction right-to-left; experimental; PMID:14745009); CAD1 (Q9CAI3; physiological direction right-to-left; by similarity); CAD3 (Q9SJ10; physiological direction right-to-left; experimental; PMID:14745009); CAD2 (Q9SJ25; physiological direction right-to-left; experimental; PMID:14745009)
- Capsicum annuum (Capsicum pepper): CAD1 (B5LAT8; physiological direction right-to-left; experimental; PMID:35858994)
- Homo sapiens (Human): AKR1B10 (O60218; physiological direction right-to-left; experimental; PMID:36966166)
- Ocimum basilicum (Sweet basil): CAD1 (Q2KNL5; physiological direction right-to-left; experimental; PMID:16150417)
- Oryza sativa subsp. japonica (Rice): CAD5 (Q0J6T3; physiological direction right-to-left; by similarity); CAD7 (Q0JA75; physiological direction right-to-left; experimental; PMID:19116760); CAD9 (Q10PS6; physiological direction right-to-left; by similarity); CAD4 (Q2R114; physiological direction right-to-left; by similarity); CAD3 (Q337Y2; physiological direction right-to-left; by similarity); CAD8D (Q6ERW5; physiological direction right-to-left; by similarity); CAD8C (Q6ERW7; physiological direction right-to-left; by similarity); CAD8B (Q6ERW9; physiological direction right-to-left; by similarity); CAD8A (Q6ERX1; physiological direction right-to-left; by similarity); CAD2 (Q6ZHS4; physiological direction right-to-left; experimental; PMID:16443696); CAD6 (Q7XWU3; physiological direction right-to-left; by similarity); CAD1 (Q8H859; physiological direction right-to-left; by similarity)
- Rauvolfia serpentina (Serpentine wood) (Ophioxylon serpentinum): CAD2 (A0A0U4AHM6; physiological direction right-to-left; experimental; PMID:26715562)
- Saccharomyces cerevisiae (strain ATCC 204508 / S288c) (Baker's yeast): ADH7 (P25377; physiological direction right-to-left; experimental; PMID:12423374); ADH6 (Q04894; experimental; PMID:11742541)
- Zea mays (Maize): CAD (O24562; physiological direction right-to-left; experimental; PMID:9675900)
- Aralia cordata (Udo) (Cordate spikenard): CAD1 (P42495; physiological direction right-to-left; by similarity)
- Eucalyptus botryoides (Southern mahogany) (Eucalyptus saligna subsp. botryoides): CAD1 (P50746; physiological direction right-to-left; by similarity)
- Eucalyptus globulus (Tasmanian blue gum): CAD (O64969; physiological direction right-to-left; by similarity)
- Eucalyptus gunnii (Cider gum): CAD2 (P31655; physiological direction right-to-left; by similarity); CAD1 (Q42726; physiological direction right-to-left; by similarity)
- Lolium perenne (Perennial ryegrass): (O22380; physiological direction right-to-left; by similarity)
- Medicago sativa (Alfalfa): CAD2 (P31656; physiological direction right-to-left; by similarity)
- Medicago truncatula (Barrel medic) (Medicago tribuloides): CAD1 (A0A072VPZ8; physiological direction right-to-left; by similarity)
- Nicotiana tabacum (Common tobacco): CAD14 (P30359; physiological direction right-to-left; by similarity); CAD19 (P30360; physiological direction right-to-left; by similarity)
- Picea abies (Norway spruce) (Picea excelsa): CAD2 (O82035; physiological direction right-to-left; by similarity); CAD7 (Q08350; physiological direction right-to-left; by similarity)
- Pinus radiata (Monterey pine) (Pinus insignis): CAD (Q40976; physiological direction right-to-left; by similarity)
- Pinus taeda (Loblolly pine): (P41637; physiological direction right-to-left; by similarity)
- Populus deltoides (Eastern poplar) (Eastern cottonwood): (P31657; physiological direction right-to-left; by similarity)
- Pseudotsuga menziesii (Douglas-fir) (Abies menziesii): (P85913; physiological direction right-to-left; by similarity); (P85916; physiological direction right-to-left; by similarity)
- Saccharum officinarum (Sugarcane): CAD (O82056; physiological direction right-to-left; by similarity)

Literature: PMID:35858994, PMID:14745009

Enzyme classification: EC 1.1.1.195, cinnamyl-alcohol dehydrogenase
Gene Ontology function: GO:0045551 cinnamyl-alcohol dehydrogenase activity
Cross-references: MetaCyc CINNAMYL-ALCOHOL-DEHYDROGENASE-RXN; KEGG R03054
Rhea entry RHEA:10392.
